Telmisartan
KEGG compound C07710

Properties:
* Formula: C33H30N4O2
* Exact mass: 514.2369
* Mol weight: 514.6169

Comment:
* Same as: D00627

Cross-references:
* CAS: 144701-48-4
* PubChem: 9912
* ChEBI: 9434
* PDB-CCD: TLS[PDBj]
* NIKKAJI: J556.167A
